Pathway: sterol biosynthesis
Organism: Dictyostelium discoideum (Social amoeba)

Class: Steroid biosynthesis

Member: Probable cycloartenol-C-24-methyltransferase 1, gene smt1, UniProt Q54I98, EC 2.1.1.41
  zymosterol + S-adenosyl-L-methionine = fecosterol + S-adenosyl-L-homocysteine + H(+) [RHEA:21128]
